Organism: Homo sapiens
Source: CORUM
Cell line: HEK293 cells
Purification: enzyme linked immunosorbent assay
Reference: PMID 18684971

Subunits (4):
- IL17RA (interleukin 17 receptor A): Interleukin-17 receptor A
- IL17F (interleukin 17F): Interleukin-17F
- IL17A (interleukin 17A): Interleukin-17A
- IL17RC (interleukin 17 receptor C): Interleukin-17 receptor C

Complex: IL-17 receptor-IL-17A-IL-17F complex
The heterodimeric cytokine IL-17F/IL-17A signals through the IL-17RA/IL-17RC receptor complex.
Synonyms: IL17A-IL17F-IL17RA-IL17RC complex; IL-17A-IL-17F-IL-17RA-IL17-RC complex
Functions: defense response; immune response; cytokine-mediated signaling pathway; response to cytokine; regulation of inflammatory response; response to interleukin-17; interleukin-17-mediated signaling pathway
Drugs: The humanized monoclonal antibody bimekizumab (496.g3) has high affinity for both IL-17A and IL-17F. By binding to IL-17A, IL-17F, and the IL-17A/F heterodimer, bimekizumab inhibits the activation of the IL-17RA/RC receptor complex by these cytokines, and the subsequent inflammatory cascade (PMID: 32973785). The monoclonal antibodies secukinumab and ixekizumab are indicated for the treatment of psoriasis. Secukinumab and ixekizumab selectively target IL-17A with high affinity and block its interaction with the IL-17RA receptor subunit (PMID: 25246805; 29344327; 34201664; 27143947). The monoclonal antibody brodalumab specifically binds IL-17RA with high affinity and blocks downstream signaling induced by the ligands IL-17A, IL-17F, IL-17A/F heterodimer, and IL-25 (PMID: 34201664).
